Optimal conditions to obtain trans -8 and 10 and the control experiments carried out to probe the mechanism of the process; (b) proposed mechanistic pathway for the tricyclisation of 3
PMC3388873
